MNXR144893: nitric-oxide reductase

Reaction: 2 nitric oxide (MNXM1107902) + ubiquinol-8 (MNXM191) = ubiquinone-2 (MNXM723089) + nitrous oxide (MNXM738430) + H2O (WATER)
Not balanced or not checked.

The same reaction in each source database:
- ModelSEED rxn13863 (nitric-oxide reductase; NOR): 2 NO + Ubiquinol-8 = H2O + Nitrous oxide + Q
